humulene
Rattus norvegicus, Comparative Toxicogenomics Database, MeSH C042686

Humulene results in decreased activity of protein:
- Cyp1a2 (PMID 29074051)
